# molybdenum transport protein
KEGG ortholog K03813
Symbol: modD
EC: 2.4.2.-

[Functional classification]
  KEGG Orthology (KO) > Not Included in Pathway or Brite > Unclassified: metabolism > Enzymes with EC numbers

[Cross-references]
  COG: COG0157
